EC 4.4.1.31: phycoerythrocyanin alpha-cysteine-84 phycoviolobilin lyase/isomerase (BRENDA)
Reaction: [phycoerythrocyanin alpha-subunit]-Cys84-phycoviolobilin = apo-[phycoerythrocyanin alpha-subunit] + (2R,3E)-phycocyanobilin
Class: Lyases > Carbon-sulfur lyases > Carbon-sulfur lyases (only sub-subclass identified to date)
Synonyms: PEC-Cys-R84 PCB lyase/isomerase, pecE, PecE/F, PecE/PecF, pecF, phycoviolobilin phycoerythrocyanin-alpha84-cystein-lyase, PVBPEC-lyase, RpcG
MetaCyc pathways: phycoviolobilin biosynthesis

Protein in Mastigocladus laminosus: pecE (P29729), pecF (P29730) (pecE (P29729): subunit PecE; pecF (P29730): subunit PecF) [Zhao 2005]; pecE (P29729), pecF (P29730) (P29729: bilin biosynthesis protein PecE, P29730: bilin biosynthesis protein PecF) [Zhao 2002, Zhao 2000]; pecE (P29729) [Böhm 2007]
Natural substrates and products in Mastigocladus laminosus: apo-[phycoerythrocyanin alpha-subunit] + (2R,3E)-phycocyanobilin -> [phycoerythrocyanin alpha-subunit]-Cys84-phycoviolobilin (the enzyme catalyses the covalent attachment of the phycobilin chromophore phycocyanobilin to cysteine 84 of the beta subunit of the phycobiliprotein phycoerythrocyanin and its isomerization to phycoviolobilin) [Zhao 2002]
Substrates and products in Mastigocladus laminosus: apo-[phycoerythrocyanin alpha-subunit PecA] + phycocyanobilin -> [phycoerythrocyanin alpha-subunit PecA]-Cys84-phycoviolobilin (subunits PecE and PecF bind phycocyanobilin covalently in substoichiometric amounts) [Zhao 2005]; apo-[phycoerythrocyanin alpha-subunit PecA] + phycocyanobilin -> [phycoerythrocyanin alpha-subunit PecA]-Cys84-phycoviolobilin (subunits PecE and PecF bind phycocynobilin covalently in substoichiometric amounts) [Zhao 2005]; apo-[phycoerythrocyanin alpha-subunit] + (2R,3E)-phycocyanobilin -> [phycoerythrocyanin alpha-subunit]-Cys84-phycoviolobilin (PecE and PecF jointly catalyze not only the addition of phycocyanobilin to PecA, but also its isomerization to the native phycoviolobilin chromophore) [Zhao 2000]; apo-[phycoerythrocyanin alpha-subunit PecA] + phycocyanobilin -> [phycoerythrocyanin alpha-subunit PecA]-Cys84-phycoviolobilin (substrate PecA and subunit PecE form a weak complex that is stabilized by phycocyanobilin. The first reaction step involves a conformational change and/or protonation of phycocyanobilin, and subunit PecE has a chaperone-like function on the chromoprotein) [Böhm 2007]
Metals and ions in Mastigocladus laminosus: Ca2+ (less effective in activation (at 5 mM) than Mg2+ or Mn2+) [Zhao 2002]; Mg2+ (the enzyme requires Mg2+ or Mn2+, optimum concentration of Mg2+ is 5 mM) [Zhao 2002]; Mn2+ (the enzyme requires Mg2+ or Mn2+, optimum concentration of Mn2+ is 3 mM) [Zhao 2002]
Activators (+) in Mastigocladus laminosus: 2-mercaptoethanol (2-mercaptoethanol or thiols like such as dithiothreitol are required for the isomerization reaction of the lyase: without, only the phycocyanobilin addition product is formed, but no [phycoerythrocyanin alpha-subunit]-Cys84-phycoviolobilin. Too much 2-mercaptoethanol will cause the loss of chromophore, in a reaction requiring oxygen. When Mg2+ is used as the activator, the optimal concentration of 2-mercaptoethanol is 5 mM, with Mn2+ it is 3 mM) [Zhao 2002]; dithiothreitol (2-mercaptoethanol or thiols like such as dithiothreitol are required for the isomerization reaction of the lyase: without, only the phycocyanobilin addition product is formed, but no [phycoerythrocyanin alpha-subunit]-Cys84-phycoviolobilin) [Zhao 2002]
Inhibitors (-) in Mastigocladus laminosus: Co2+ (5 mM, complete inhibition) [Zhao 2002]; Cu2+ (5 mM, complete inhibition) [Zhao 2002]; Fe2+ (5 mM, complete inhibition) [Zhao 2002]; Mg2+ (25 mM, 38% inhibition) [Zhao 2002]; Mn2+ (25 mM, complete inhibition) [Zhao 2002]; Ni2+ (5 mM, complete inhibition) [Zhao 2002]; potassium phosphate (the buffer decreases the effect of the activators, Mn2+ or Mg2+, by 20% as compared with Tris/HCl buffer) [Zhao 2002]; Zn2+ (5 mM, complete inhibition) [Zhao 2002]
KM in Mastigocladus laminosus: 0.0059 mM for phycocyanobilin (mutant C161L, pH 7.2, 37°C) [Zhao 2005]; 0.01 mM for phycocyanobilin (wild-type, pH 7.2, 37°C) [Zhao 2005]; 0.016 mM for phycocyanobilin (mutant C48Q, pH 7.2, 37°C) [Zhao 2005]; 0.06 mM for phycocyanobilin (mutant C91L, pH 7.2, 37°C) [Zhao 2005]; 0.0024 mM for apo-[phycoerythrocyanin alpha-subunit] (at 0.014 mM (2R,3E)-phycocyanobilin, pH and temperature not specified in the publication) [Zhao 2002]; 0.012-0.016 mM for (2R,3E)-phycocyanobilin (depending on apo-[phycoerythrocyanin alpha-subunit] (0.0048-0.019 mM), pH and temperature not specified in the publication) [Zhao 2002]
kcat in Mastigocladus laminosus: 0.000007 s-1 for phycocyanobilin (mutant C161L, pH 7.2, 37°C) [Zhao 2005]; 0.000018 s-1 for phycocyanobilin (mutant C48Q, pH 7.2, 37°C) [Zhao 2005]; 0.000021 s-1 for phycocyanobilin (wild-type, pH 7.2, 37°C) [Zhao 2005]; 0.00015 s-1 for phycocyanobilin (mutant C91L, pH 7.2, 37°C) [Zhao 2005]; 0.00001-0.00013 s-1 for apo-[phycoerythrocyanin alpha-subunit] (depending on apo phycoerythrocyanin alpha-subunit (0.0048-0.019 mM), pH and temperature not specified in the publication) [Zhao 2002]; 0.000074 s-1 for (2R,3E)-phycocyanobilin (at 0.014 mM apo phycoerythrocyanin alpha-subunit, pH and temperature not specified in the publication) [Zhao 2002]
kcat/KM in Mastigocladus laminosus: 0.0011 mM-1 s-1 for phycocyanobilin (mutant C48Q, pH 7.2, 37°C) [Zhao 2005]; 0.0012 mM-1 s-1 for phycocyanobilin (mutant C161L, pH 7.2, 37°C) [Zhao 2005]; 0.0021 mM-1 s-1 for phycocyanobilin (wild-type, pH 7.2, 37°C) [Zhao 2005]; 0.0025 mM-1 s-1 for phycocyanobilin (mutant C91L, pH 7.2, 37°C) [Zhao 2005]
Variants in Mastigocladus laminosus: C122L (4% of wild-type activity) [Zhao 2005]; C161L (64% of wild-type activity) [Zhao 2005]; C48Q (78% of wild-type activity) [Zhao 2005]; C91L (181% of wild-type activity) [Zhao 2005]; when in subunit PecE the two motifs Y29YAAWWL and D263DLL are deleted, the holoenzyme loses its activity. It is also inactivated upon deletion of a central part, residues R111 to A122 [Zhao 2005]; when in subunit PecF the 20 C-terminal and 56 N-terminal amino acids are truncated, the lyase-isomerase activity in combination with subunit PecE decreases to 12% and 15%, respectively, compared to the native enzyme. The catalytic efficiency (kcat/Km) decreases 16fold when the unique four histidine residues in PecF beginning at H53 are deleted. H121 and C122 of PecF are essential for the enzyme activity, they are part of a unique stretch extending from A104 to N125 which is absent in the beta-subunit of related but non-isomerizing lyases [Zhao 2005]
Subunits in Mastigocladus laminosus: formation of complexes between the subunits, PecE and PecF [Zhao 2002]
pH optimum in Mastigocladus laminosus: 7.5-7.8 [Zhao 2002]
pH range in Mastigocladus laminosus: 7-8.5 (pH 7.0: about 40% of maximal activity, pH 8.5: about 60% of maximal activity) [Zhao 2002]
Temperature optimum in Mastigocladus laminosus: 22 °C (room temperature is recommended in the absence of Triton X-100, because the proteins tend to precipitate at 37°C. In the presence of Triton X-100 (1% v/v) the temperature can be increased without precipitation to 37°C (Mg2+ as activator), or even to 45°C (Mn2+ as activator)) [Zhao 2002]; 37 °C (room temperature is recommended in the absence of Triton X-100, because the proteins tend to precipitate at 37°C. In the presence of Triton X-100 (1% v/v) the temperature can be increased without precipitation to 37°C with Mg2+ as activator) [Zhao 2002]; 45 °C (room temperature is recommended in the absence of Triton X-100, because the proteins tend to precipitate at 37°C. In the presence of Triton X-100 (1% v/v) the temperature can be increased without precipitation to 45°C with Mn2+ as activator) [Zhao 2002]
Stability in Mastigocladus laminosus: denaturation in 8 M urea of the individual subunits, PecE or PecF, is largely irreversible. If they are mixed together after dialysing out the urea separately, they show only little activity [Zhao 2002]; repetitive freezing and thawing should be avoided, as it causes the purified proteins to precipitate [Zhao 2002]; very stable preparations are obtained by adding an equal volume of glycerol before freezing [Zhao 2002]
Storage in Mastigocladus laminosus: -20°C, 1 year, His-tagged PecE and PecF are stable [Zhao 2002]
Cloning in Mastigocladus laminosus: overexpressed in Escherichia coli [Zhao 2000]
Purification in Mastigocladus laminosus: His-tagged PecE and PecF [Zhao 2002]
Names used in Mastigocladus laminosus: pecE [Zhao 2005, Böhm 2007]; pecF [Zhao 2005]; phycoviolobilin phycoerythrocyanin-alpha84-cystein-lyase [Zhao 2002]; PVBPEC-lyase [Zhao 2002]

Protein in Nostoc sp.: pecE (P35791), pecF (P35798) (P35791: bilin biosynthesis protein PecE, P35798: bilin biosynthesis protein PecF) [Jung 1995]; pecE (P35791) (subunit PecE) [Blot 2009]
Substrates and products in Nostoc sp.: apo-[phycoerythrocyanin alpha-subunit PecA] + phycoerythrobilin -> [phycoerythrocyanin alpha-subunit PecA]-Cys84-phycourobilin (product: enzyme catalyzes binding of the phycoerythrobilin at cysteine 84 with concomitant isomerization to phycourobilin) [Blot 2009]
Function in Nostoc sp.: malfunction (insertional mutants in pecE and pecF, and an interposon mutant in which a portion of both pecE and pecF is deleted, are constructed. All three types of mutants grew 1.3 times slower than wild-type under limiting light conditions and show a 20% reduction in the phycocyanobilin content of whole cells relative to chlorophyll alpha. Holo-phycoerythrocyanin is missing from the phycobilisomes of all three types of mutants and the level of the phycoerythrocyanin linker polypeptide is reduced relative to the wild-type) [Jung 1995]
Cloning in Nostoc sp.: expression in Escherichia coli [Blot 2009]
Names used in Nostoc sp.: pecE [Jung 1995]; pecF [Jung 1995]; PecE/F [Blot 2009]

Protein in Synechococcus sp.: studied in [Blot 2009]
Substrates and products in Synechococcus sp.: apo-[phycocyanin alpha-subunit R-PC V] + phycocyanobilin -> [phycocyanin alpha-subunit R-PC V]-Cys84-phycoviolobilin [Blot 2009]; apo-[phycocyanin alpha-subunit R-PC V] + phycoerythrobilin -> [phycocyanin alpha-subunit R-PC V]-Cys84-phycourobilin (product: enzyme catalyzes binding of the green-absorbing phycoerythrobilin at cysteine84 with concomitant isomerization to phycourobilin) [Blot 2009]; apo-[phycoerythrocyanin alpha-subunit PecA] + phycocyanobilin -> [phycoerythrocyanin alpha-subunit PecA]-Cys84-phycoviolobilin [Blot 2009]
Cloning in Synechococcus sp.: expression in Escherichia coli [Blot 2009]
Names used in Synechococcus sp.: RpcG [Blot 2009]

Protein in Synechococcus sp. WH8102: studied in [Blot 2009]
Substrates and products in Synechococcus sp. WH8102: apo-[phycocyanin alpha-subunit R-PC V] + phycocyanobilin -> [phycocyanin alpha-subunit R-PC V]-Cys84-phycoviolobilin [Blot 2009]; apo-[phycocyanin alpha-subunit R-PC V] + phycoerythrobilin -> [phycocyanin alpha-subunit R-PC V]-Cys84-phycourobilin (product: enzyme catalyzes binding of the green-absorbing phycoerythrobilin at cysteine84 with concomitant isomerization to phycourobilin) [Blot 2009]; apo-[phycoerythrocyanin alpha-subunit PecA] + phycocyanobilin -> [phycoerythrocyanin alpha-subunit PecA]-Cys84-phycoviolobilin [Blot 2009]

Protein in Nostoc sp. PCC 7120: pecE (P35791), pecF (P35798) (P35791: bilin biosynthesis protein PecE, P35798: bilin biosynthesis protein PecF) [Jung 1995]; pecE (P35791) (subunit PecE) [Blot 2009]
Substrates and products in Nostoc sp. PCC 7120: apo-[phycoerythrocyanin alpha-subunit PecA] + phycoerythrobilin -> [phycoerythrocyanin alpha-subunit PecA]-Cys84-phycourobilin (product: enzyme catalyzes binding of the phycoerythrobilin at cysteine 84 with concomitant isomerization to phycourobilin) [Blot 2009]

Protein in Nostoc sp. PCC 7120 = FACHB-418: pecE (P35791), pecF (P35798) (P35791 i.e. subunit PecE, P35798 i.e. subunit PecF) [Zhao 2017]
Crystal structure in Nostoc sp. PCC 7120 = FACHB-418: modeling of structure of the heterodimer, using the CpcE/F structure as template, cf. EC 34.4.1.32. A H87C88 motif critical for the isomerase activity of PecE/F is located at the loop between h20 and h21. The nucleophilic addition of Cys-88 to C10 of phycocyanobilin may induce the isomerization of phycocyanobilin into phycoviolobilin [Zhao 2017]

References:
[Zhao 2005] Zhao, K.; Wu, D.; Zhou, M.; Zhang, L.; Böhm, S.; Bubenzer, C.; Scheer, H. Amino acid residues associated with enzymatic activities of the isomerizing phycoviolobilin-lyase PecE/F (2005), Biochemistry, 44, 8126-8137.
[Zhao 2002] Zhao, K.H.; Wu, D.; Wang, L.; Zhou, M.; Storf, M.; Bubenzer, C.; Strohmann, B.; Scheer, H. Characterization of phycoviolobilin phycoerythrocyanin-alpha 84-cystein-lyase-(isomerizing) from Mastigocladus laminosus (2002), Eur. J. Biochem., 269, 4542-4550.
[Zhao 2000] Zhao, K.H.; Deng, M.G.; Zheng, M.; Zhou, M.; Parbel, A.; Storf, M.; Meyer, M.; Strohmann, B.; Scheer, H. Novel activity of a phycobiliprotein lyase: both the attachment of phycocyanobilin and the isomerization to phycoviolobilin are catalyzed by the proteins PecE and PecF encoded by the phycoerythrocyanin operon (2000), FEBS Lett., 469, 9-13.
[Jung 1995] Jung, L.J.; Chan, C.F.; Glazer, A.N. Candidate genes for the phycoerythrocyanin alpha subunit lyase. Biochemical analysis of pecE and pecF interposon mutants (1995), J. Biol. Chem., 270, 12877-12884.
[Böhm 2007] Böhm, S.; Endres, S.; Scheer, H.; Zhao, K. Biliprotein chromophore attachment: Chaperone-like function of the PecE subunit of alpha-phycoerythrocyanin lyase (2007), J. Biol. Chem., 282, 25357-25366.
[Blot 2009] Blot, N.; Wu, X.J.; Thomas, J.C.; Zhang, J.; Garczarek, L.; Boehm, S.; Tu, J.M.; Zhou, M.; Ploescher, M.; Eichacker, L.; Partensky, F.; Scheer, H.; Zhao, K.H. Phycourobilin in trichromatic phycocyanin from oceanic cyanobacteria is formed post-translationally by a phycoerythrobilin lyase-isomerase (2009), J. Biol. Chem., 284, 9290-9298.
[Zhao 2017] Zhao, C.; Hoeppner, A.; Xu, Q.Z.; Gaertner, W.; Scheer, H.; Zhou, M.; Zhao, K.H. Structures and enzymatic mechanisms of phycobiliprotein lyases CpcE/F and PecE/F (2017), Proc. Natl. Acad. Sci. USA, 114, 13170-13175 .